MNXR186889: reaction in the MetaNetX namespace

Reaction: lisdexamfetamine + H(+) + H2O = L-lysine + (S)-amphetamine
Mass and charge balanced.
Compounds:
- lisdexamfetamine (MNXM106237; chebi:135925), C15H25N3O, charge 0, SMILES C[C@@H](CC1=CC=CC=C1)NC(=O)[C@@H](N)CCCCN
- H(+) (MNXM1; mnx:PROTON), H, charge 1, SMILES [H+]
- H2O (WATER; mnx:WATER), H2O, charge 0, SMILES [H]O[H]
- L-lysine (MNXM1364268; chebi:32551), C6H15N2O2, charge 1, SMILES [NH3+]CCCC[C@H]([NH3+])C(=O)[O-]
- (S)-amphetamine (MNXM1370912; chebi:4469), C9H13N, charge 0, SMILES C[C@H](N)CC1=CC=CC=C1

The same reaction in each source database:
- MetaCyc RXN-19388: lisdexamfetamine + H2O => (S)-amphetamine + L-lysine
- ModelSEED rxn46463: H2O + (2S)-2,6-diamino-N-[(2S)-1-phenylpropan-2-yl]hexanamide = L-Lysine + Dextroamphetamine
